Automatic matches of the figure's words to Homo sapiens gene names (unchecked): GPD1, GPD2, BDH1, ADH4

Caption: Metabolic pathway for 2,3-butanediol production in yeast (modified, based on S. Kim & Hahn, 2015). The genes and enzymes: α-acetolactate synthase (AlsS), α-acetolactate decarboxylase (AlsD), and 2,3-butanedioldehydrogenase(Bdh1). Five alcohol dehydrogenases (ADH1 to ADH5) and two glycerol-3-phosphate dehydrogenases (GPD1 and GPD2) were deleted for improving 2,3-BD production.
Paper: The current strategies and parameters for the enhanced microbial production of 2,3-butanediol. Olivier Hakizimana, et al. Biotechnol Rep (Amst). 2020 Mar;25:e00397. PMC6911977, F5
Pathway figure: Metabolic pathway for 2,3-butanediol production in yeast (modified, based on S
